Pathway figure: TOPORS-AS1 regulated by VDR, interacting with hnRNPA2B1, and inhibiting the Wnt/Beta-catenin signaling
Paper: Vitamin D receptor upregulates lncRNA TOPORS-AS1 which inhibits the Wnt/β-catenin pathway and associates with favorable prognosis of ovarian cancer. Yuanyuan Fu, et al. Sci Rep. 2021;11:7484. PMC8021562, F6
Text mining of the figure suggests these Homo sapiens genes: APC, VDR, CTNNB1, HNRNPA2B1

Caption: Schematic illustration of TOPORS-AS1 regulated by VDR, interacting with hnRNPA2B1, and inhibiting the Wnt/β-catenin signaling.
